# 2-(Hydroxysulfanyl)hercynine
KEGG compound C21731
Also called: Nalpha,Nalpha,Nalpha-Trimethyl-2-(hydroxysulfanyl)-L-histidine; 2-Sulfenohercynine

[Properties]
- Formula: C9H16N3O3S
- Exact mass: 246.0912
- Mol weight: 246.31

[Reactions]
- S-(Hercyn-2-yl)-L-cysteine S-oxide + H2O <=> 2-(Hydroxysulfanyl)hercynine + Pyruvate + Ammonia (R11864, EC 4.4.1.36)
- 2-(Hydroxysulfanyl)hercynine + Reduced acceptor <=> Ergothioneine + Acceptor + H2O (R11865, EC 4.4.1.36)

[Cross-references]
- PubChem: 350078308
- ChEBI: 181946
- PDB-CCD: 8QJ[PDBj]
